CLNS1A: pathway-derived functional interactions
Reactome functional interaction network. Organism: Homo sapiens.

CLNS1A acts on [catalysis] DDX20, GEMIN2, GEMIN4, GEMIN5, GEMIN6, GEMIN7, GEMIN8, SMN1, SNRPB, SNRPD1, SNRPD2, SNRPD3, SNRPE, SNRPF, SNRPG.
CLNS1A is functionally linked, without direction, to [same complex] PRMT5, WDR77.